4-trans-3-oxo-undecenoyl-CoA (cpd35182) in ModelSEED biochemistry

formula C32H48N7O18P3S, charge -4, mass 943.749; SMILES CCCCCC/C=C/C(=O)CC(=O)SCCNC(=O)CCNC(=O)[C@H](O)C(C)(C)COP(=O)([O-])OP(=O)([O-])OC[C@H]1O[C@@H](n2cnc3c(N)ncnc32)[C@H](O)[C@@H]1OP(=O)([O-])[O-]; InChIKey XBFQFVLNMJDDNG-DUPKWVSKSA-J

Synonyms: 4E-3-oxo-undecenoyl-CoA

MetaCyc CPD-15678

Formed in:
- Acetyl-CoA + 2-trans-nonenoyl-CoA <=> CoA + 4-trans-3-oxo-undecenoyl-CoA (rxn44744)
- NAD + (3R)-hydroxy, 4-trans-undecenoyl-CoA <=> NADH + H+ + 4-trans-3-oxo-undecenoyl-CoA (rxn48398)